Proposed pathway of synthesis of phenazines (AB1, AB2a, AB2b, and AB3) as a result of LAC-mediated heteromolecular coupling reactions of aminomethoxycarboxylic acid (A) with three different isomers of aminonaphthalene (B1, B2, and B3)
Structure and Bioactive Properties of Novel Textile Dyes Synthesised by Fungal Laccase. Jolanta Polak, et al. Int J Mol Sci. 2020 Mar;21(6):2052. PMC7139866, F6

Proposed pathway of synthesis of phenazines (AB1, AB2a, AB2b, and AB3) as a result of LAC-mediated heteromolecular coupling reactions of aminomethoxycarboxylic acid (A) with three different isomers of aminonaphthalene (B1, B2, and B3). Acronyms of substrates and products have been bolded.
